# UxaR regulon

Organism: Thermotoga petrophila RKU-1
Source: RegPrecise 3
Regulator type: Transcription factor
Regulation mode: repressor
Size: 18 genes in 3 operons
Method: comparative genomics reconstruction; positions are relative to the first gene's start codon

Regulated operons:
- kdgA-kdgK-uxuB-uxuA. Site: TTAAACATCACATATCA at -29 (score 6.2). Genes: kdgA (Tpet_0858): 2-dehydro-3-deoxyphosphogluconate aldolase; kdgK (Tpet_0857): 2-keto-3-deoxygluconate kinase (EC 2.7.1.45); uxuB (Tpet_0856): D-mannonate oxidoreductase (EC 1.1.1.57); uxuA (Tpet_0855): Mannonate dehydratase (EC 4.2.1.8).
- Tpet_0485-Tpet_0486-Tpet_0487-Tpet_0488-Tpet_0489-Tpet_0490. Site: TGAAATATCAAACATCT at -39 (score 6.2). Genes: Tpet_0485: Predicted sugar ABC transporter, periplasmic sugar-binding protein; Tpet_0486: Predicted sugar ABC transporter, permease protein 1; Tpet_0487: Predicted sugar ABC transporter, permease protein 2; Tpet_0488: Predicted sugar ABC transporter, ATP-binding protein 2; Tpet_0489: Predicted sugar ABC transporter, ATP-binding protein 1; Tpet_0490: putative beta-glucuronidase.
- aldH-pelB-gnd-uxaR-uxaE-uxuB2-gntE-gntK. Site: TGAAACATCAAACATCT at -28 (score 6.4). Genes: aldH (Tpet_0484): alcohol dehydrogenase, zinc-containing; pelB (Tpet_0483): Polygalacturonase (EC 3.2.1.15); gnd (Tpet_0482): 6-phosphogluconate dehydrogenase, decarboxylating (EC 1.1.1.44); uxaR (Tpet_0481): Regulator of pectin and galacturonate utilization, GntR family; uxaE (Tpet_0480): D-tagaturonate epimerase; uxuB2 (Tpet_0479): D-mannonate dehydrogenase (EC 1.1.1.57), NADPH-dependent; gntE (Tpet_0478): novel D-mannonate-D-gluconate epimerase; gntK (Tpet_0477): Gluconokinase (EC 2.7.1.12).

Biological process: Galacturonate utilization; Pectin utilization
Regulator family: GntR/Others
Regulator locus tag: Tpet_0481
Regulog: UxaR - Thermotogales
